PTPRO (protein tyrosine phosphatase receptor type O)
Homo sapiens, DEPOD

Protein substrates and sites (3):
- EPHB2 (EPH receptor B2): Tyr-620 IDPFTyEDPNE (in vitro and in vivo); PMID 16680165
- EPHA4 (EPH receptor A4): Tyr-602 VDPFTyEDPNQ (in vitro and in vivo); PMID 16680165
- NTRK3 (neurotrophic receptor tyrosine kinase 3): NULL (in vivo); PMID 19573017
